Reaction: 1,2-Diacyl-sn-glycerol (dioctadec-9-12-dienoyl, n-C18 2) + ATP = 1,2-dioctadec-9-12-dienoyl-sn-glycerol 3-phosphate + ADP
Not balanced or not checked.

The same reaction in each source database:
- BiGG: ADP C10H12N5O10P2 + H+ + 1,2-dioctadec-9-12-dienoyl-sn-glycerol 3-phosphate = ATP C10H12N5O13P3 + 1,2-Diacyl-sn-glycerol (dioctadec-9-12-dienoyl, n-C18 2)

Names: Diacylglycerol kinase(18:2(9Z,12Z)/18:2(9Z,12Z))

Source identifiers: BiGG DAGK_LNA_LNA_c
MetaNetX MNXR155618
